Enzyme class EC 7.1.-.-: Translocases > Catalysing the translocation of hydrons

Members:

- EC 7.1.1.-: Hydron translocation or charge separation linked to oxidoreductase reactions
- EC 7.1.2.-: Hydron translocation linked to the hydrolysis of a nucleoside triphosphate
- EC 7.1.3.-: Hydron translocation linked to the hydrolysis of diphosphate
